PathWhiz reactions with no enzyme recorded

Acetoacetic acid + Fumaric acid => 4-Fumarylacetoacetic acid + Water
Anandamide + Water => Arachidonic acid + Ethanolamine
Oleamide + Water => Oleic acid + Ammonia
Adenosine triphosphate + 7,8-Dihydropteroic acid + L-Glutamic acid => Adenosine diphosphate + Phosphoric acid + Dihydrofolic acid
α-L-fucose => β-L-fucose
γ-Aminobutyric acid + Oxoglutaric acid => Succinic acid semialdehyde + L-Glutamic acid
(S)-beta-Aminoisobutyric acid + Oxoglutaric acid => 2-Methyl-3-oxopropanoic acid + L-Glutamic acid
L-Arginine + γ-Aminobutyric acid => Ornithine + 4-Guanidinobutanoic acid
Dihydroneopterin triphosphate + Water => 2,5-Diamino-6-(5'-triphosphoryl-3',4'-trihydroxy-2'-oxopentyl)-amino-4-oxopyrimidine
1-(sn-Glycero-3-phospho)-1D-myo-inositol  + Water => myo-Inositol + Glycerol 3-phosphate
γ-Glutamylcysteine => Pyroglutamic acid + L-Cysteine
Adenosine triphosphate + Glycerol => Adenosine diphosphate + Glycerol 3-phosphate
D-Glutamine + Water => D-Glutamic acid + Ammonia
Adenosine triphosphate + Gluconic acid => Adenosine diphosphate + 6-Phosphogluconic acid
Glycerol 3-phosphate + NAD => Dihydroxyacetone phosphate + NADH
Glycerol 3-phosphate + NAD => Dihydroxyacetone phosphate + NADH + Hydrogen Ion
Glyceric acid + NAD => Hydroxypyruvic acid + NADH + Hydrogen Ion
Glycolic acid + Oxygen => Glyoxylic acid + Hydrogen peroxide
2 5-Aminolevulinic acid => Porphobilinogen + 2 Water
4 Porphobilinogen + Water => Hydroxymethylbilane + 4 Ammonia
Coproporphyrinogen III + Oxygen => Protoporphyrinogen IX + 2 Carbon dioxide + 2 Water
N-Methyltyramine + S-Adenosylmethionine => Hordenine + S-Adenosylhomocysteine
4-Hydroxy-2-oxoglutaric acid => Pyruvic acid + Glyoxylic acid
(S)-3-Hydroxybutyric acid + Oxoglutaric acid => Acetoacetic acid + D-2-Hydroxyglutaric acid
4-Hydroxybutyric acid + Oxoglutaric acid => Succinic acid semialdehyde + D-2-Hydroxyglutaric acid
Phenylpyruvic acid + Oxygen => ortho-Hydroxyphenylacetic acid + Carbon dioxide
Cis-stilbene oxide + Water => (+)-(1R,2R)-1,2-Diphenylethane-1,2-diol
(9S,10S)-10-hydroxy-9-(phosphonooxy)octadecanoate + Water => (9S,10S)-9,10-dihydroxyoctadecanoate + Phosphoric acid
Water => Ethylene oxide/propylene oxide copolymer (avg m w 9,760 - 13,200)
Hydroxypyruvic acid => Tartronate semialdehyde
Serotonin + Oxygen => Formyl-5-hydroxykynurenamine
Melatonin + Oxygen => Acetyl-N-formyl-5-methoxykynurenamine
Inositol 1,4,5-trisphosphate + Water => 1D-Myo-inositol 1,4-bisphosphate + Phosphoric acid
S-Adenosylmethionine + Dimethylsulfide => S-Adenosylhomocysteine + Trimethyl sulfonium
S-Adenosylmethionine + Tryptamine => S-Adenosylhomocysteine + N-Methyltryptamine
S-Adenosylmethionine + Serotonin => S-Adenosylhomocysteine + N-Methylserotonin
S-Adenosylmethionine + Dimethyl selenide => S-Adenosylhomocysteine + Trimethylselenonium
1D-Myo-inositol 3,4-bisphosphate + Water => Myo-inositol 1-phosphate + Phosphoric acid
2 Adenosine triphosphate + Inositol 1,4,5-trisphosphate => 2 Adenosine diphosphate + Inositol 1,3,4,5,6-pentakisphosphate
Adenosine triphosphate + D-Myo-inositol 3,4,5,6-tetrakisphosphate => Adenosine diphosphate + Inositol 1,3,4,5,6-pentakisphosphate
D-Tagatose 6-phosphate + Adenosine triphosphate => D-Tagatose 1,6-bisphosphate + Adenosine diphosphate
Cytidine triphosphate + D-Tagatose 6-phosphate => CDP + D-Tagatose 1,6-bisphosphate
Uridine triphosphate + D-Tagatose 6-phosphate => Uridine 5'-diphosphate + D-Tagatose 1,6-bisphosphate
Uridine triphosphate + Adenosine monophosphate => Uridine 5'-diphosphate + Adenosine diphosphate
L-Glutamine + Phenylpyruvic acid => 2-Keto-glutaramic acid + L-Phenylalanine
L-Kynurenine + Glyoxylic acid => 4-(2-Aminophenyl)-2,4-dioxobutanoic acid + Glycine
Formylanthranilic acid + Water => Formic acid + 2-Aminobenzoic acid
Adenosine triphosphate + 2'-Deoxyguanosine 5'-monophosphate => Adenosine diphosphate + dGDP
Adenosine triphosphate + Mevalonic acid => Adenosine diphosphate + Mevalonic acid-5P
Adenosine triphosphate + Thymidine => Adenosine diphosphate + 5-Thymidylic acid
Adenosine triphosphate + Deoxyuridine => Adenosine diphosphate + dUMP
Guanosine triphosphate + Pyruvic acid => Guanosine diphosphate + Phosphoenolpyruvic acid
dGTP + Pyruvic acid => dGDP + Phosphoenolpyruvic acid
Adenosine triphosphate + dUMP => Adenosine diphosphate + dUDP
L-Kynurenine + Water => 2-Aminobenzoic acid + L-Alanine
L-3-Hydroxykynurenine + Water => 3-Hydroxyanthranilic acid + L-Alanine
2-Hydroxyglutarate + FAD => Oxoglutaric acid + FADH
L-Lactic acid + NAD => Pyruvic acid + NADH
Linoleic acid + Oxygen => 13-L-Hydroperoxylinoleic acid
5(S)-Hydroperoxyeicosatetraenoic acid => Leukotriene A4 + Water
Arachidonic acid + Oxygen => Leukotriene A4 + Water
2,3-Diphosphoglyceric acid + Water => 2-Phospho-D-glyceric acid + Phosphoric acid
NADP + Water => Phosphoric acid + NAD
5-Methylthioribulose 1-phosphate => 5-(Methylthio)-2,3-dioxopentyl phosphate + Water
1,2-Dihydroxy-3-keto-5-methylthiopentene + Oxygen => 2-Oxo-4-methylthiobutanoic acid + Formic acid
1,2-Dihydroxy-3-keto-5-methylthiopentene + Oxygen => 3-Methylthiopropionic acid + Formic acid + Carbon monoxide
Adenosine triphosphate + CDP => Adenosine diphosphate + Cytidine triphosphate
Adenosine triphosphate + dTDP => Adenosine diphosphate + Thymidine 5'-triphosphate
Adenosine triphosphate + dCDP => Adenosine diphosphate + dCTP
Adenosine triphosphate + dUDP => Adenosine diphosphate + Deoxyuridine triphosphate
Adenosine triphosphate + dIDP => Adenosine diphosphate + 2'-Deoxyinosine triphosphate
NADH + Coenzyme Q10 => NAD + QH2
2-Keto-glutaramic acid + Water => Oxoglutaric acid + Ammonia
S-Adenosylmethionine + Niacinamide + Hydrogen Ion => S-Adenosylhomocysteine + 1-Methylnicotinamide
Adenosine triphosphate + Nicotinamide riboside => Adenosine diphosphate + β-nicotinamide D-ribonucleotide
nicotinate β-D-ribonucleotide + Adenosine diphosphate => Nicotinate D-ribonucleoside + Adenosine triphosphate
Diadenosine hexaphosphate + Water => Adenosine 5'-pentaphosphate + Adenosine monophosphate
Oxoglutaric acid + Thiamine pyrophosphate => 3-Carboxy-1-hydroxypropylthiamine diphosphate + Carbon dioxide
Glycine + Water + Oxygen => Glyoxylic acid + Ammonia + Hydrogen peroxide
D-Proline + Oxygen => 1-Pyrroline-2-carboxylic acid + Hydrogen peroxide
Adenosine triphosphate + L-Glutamic acid => Adenosine diphosphate + L-Glutamic acid 5-phosphate
N1-Acetylspermine + Oxygen + Water => Spermidine + Acetamidopropanal + Hydrogen peroxide
N1-Acetylspermidine + Oxygen + Water => Putrescine + Acetamidopropanal + Hydrogen peroxide
N1,N12-Diacetylspermine + Oxygen + Water => N1-Acetylspermidine + 3-Acetamidobutanal + Hydrogen peroxide
Adenosine triphosphate + Adenylylselenate => Adenosine diphosphate + 3-Phosphoadenylylselenate
Cyclic GMP + Water => Guanosine monophosphate
Adenosine triphosphate + Pyridoxine => Adenosine diphosphate + Pyridoxine 5'-phosphate
Adenosine triphosphate + Pyridoxamine => Adenosine diphosphate + Pyridoxamine 5'-phosphate
Hydrochloric acid + Hydrogen peroxide + Hydrogen Ion => HClO + Water
Hydrochloric acid + Hydrogen peroxide => HClO + 2 Water
2 I(-) + Hydrogen peroxide + 2 Hydrogen Ion => 2 Iodine + 2 Water
2 3,5-Diiodo-L-tyrosine + Hydrogen peroxide => Thyroxine + 2-Aminoacrylic acid + 2 Water
I(-) + Iodotyrosine => Iodine + L-Tyrosine
Iodotyrosine + 3,5-Diiodo-L-tyrosine + Hydrogen peroxide => Liothyronine + 2-Aminoacrylic acid + 2 Water
I(-) + 3,5-Diiodo-L-tyrosine => Iodotyrosine + Iodine
Phosphoglycolic acid + Water => Glycolic acid + Phosphoric acid
L-erythro-tetrahydrobiopterin + L-Phenylalanine + Oxygen => 4a-Carbinolamine tetrahydrobiopterin + L-Tyrosine + Water
O-Phosphoethanolamine + Water => Ethanolamine + Phosphoric acid
Phosphorylcholine + Water => Choline + Phosphoric acid
S-Adenosylmethionine + 2-Hydroxyphenethylamine => S-Adenosylhomocysteine + N-Methylphenylethanolamine
Parathion + Water => Diethylthiophosphate + 4-Nitrophenol
Paraoxon + Water => Diethylphosphate + 4-Nitrophenol
L-Phenylalanine + Oxygen => 2-Phenylacetamide + Carbon dioxide
N(6)-(1,2-dicarboxyethyl)AMP => Fumaric acid + Adenosine monophosphate
Carbamoyl phosphate + L-Aspartic acid => Phosphoric acid + Ureidosuccinic acid
L-Dihydroorotic acid + Water => Ureidosuccinic acid
Adenosine triphosphate + Uridine triphosphate + Ammonia => Adenosine diphosphate + Phosphoric acid + Cytidine triphosphate
Adenosine triphosphate + Uridine triphosphate + L-Glutamine + Water => Adenosine diphosphate + Phosphoric acid + Cytidine triphosphate + L-Glutamic acid
Gluconolactone + Water => Gluconic acid
δ7-Avenasterol => 5-Dehydroavenasterol